Reaction: Protein-With-C-Terminal-Pro + Protein-With-N-Terminal-Pro = Protein-with-Pro-Pro-bond + H2O
Mass and charge balanced.
Compounds:
- Protein-With-C-Terminal-Pro (MNXM744314; seedM:cpd36897), C7H10N2O3*2, charge 0, SMILES [*][NH2+][C@H]([*])C(=O)N1CCCC1C(=O)[O-]
- Protein-With-N-Terminal-Pro (MNXM744351; seedM:cpd37087), C7H11N2O2*2, charge 1, SMILES [*]C(=O)[C@@H]([*])NC(=O)[C@@H]1CCC[NH2+]1
- Protein-with-Pro-Pro-bond (MNXM744323; seedM:cpd36938), C14H19N4O4*4, charge 1, SMILES [*][NH2+][C@H]([*])C(=O)N1CCC[C@H]1C(=O)N1CCC[C@H]1C(=O)N[C@H]([*])C([*])=O
- H2O (WATER; mnx:WATER), H2O, charge 0, SMILES [H]O[H]

The same reaction in each source database:
- ModelSEED: H2O + Protein-with-Pro-Pro-bond = Protein-With-C-Terminal-Pro + Protein-With-N-Terminal-Pro

Names: Pro-Pro endopeptidase
EC numbers: 3.4.24.89 (Pro-Pro endopeptidase)
Source identifiers: ModelSEED rxn41835
MetaNetX MNXR184267
